TSSK4
Mus musculus, iPTMnet

Note: the organism is that of the substrates

Substrates (phosphorylation sites) (1):
- Odf2 (outer dense fiber of sperm tails 2): S95 (UniProt); PMID 26961893
